homospermidine biosynthesis II

Organisms with evidence: not recorded in this copy
Source: MetaCyc

Identifier: PWY-8149
Pathway class: homospermidine biosynthesis
Expected taxonomic range: Alveolata; Bacteria

Reaction steps:
1. 2 putrescine => sym-homospermidine + ammonium (EC 2.5.1.44; 2.5.1.44-RXN)
   enzyme: homospermidine synthase, gene not recorded
